CTSL
Organism: Homo sapiens
Identifier: P07711
Protein name: Procathepsin L

Regulation collected from pathway and interaction resources:
HLA-DMA (HLA class II histocompatibility antigen, DM alpha chain) acts on CTSL [Macrophage; PMID 14966190]
HLA-DMB (HLA class II histocompatibility antigen, DM beta chain) acts on CTSL [Macrophage; PMID 14966190]
HLA-DOA (HLA class II histocompatibility antigen, DO alpha chain) acts on CTSL [Macrophage; PMID 14966190]
HLA-DOB (HLA class II histocompatibility antigen, DO beta chain) acts on CTSL [Macrophage; PMID 14966190]
HLA-DPA1 (HLA class II histocompatibility antigen, DP alpha 1 chain) acts on CTSL [Macrophage; PMID 14966190]
HLA-DPB1 (HLA class II histocompatibility antigen, DP beta 1 chain) acts on CTSL [Macrophage; PMID 14966190]
HLA-DQA1 (HLA class II histocompatibility antigen, DQ alpha 1 chain) acts on CTSL [Macrophage; PMID 14966190]
HLA-DQA2 (HLA class II histocompatibility antigen, DQ alpha 2 chain) acts on CTSL [Macrophage; PMID 14966190]
HLA-DQB1 (HLA class II histocompatibility antigen, DQ beta 1 chain) acts on CTSL [Macrophage; PMID 14966190]
HLA-DQB2 (HLA class II histocompatibility antigen, DQ beta 2 chain) acts on CTSL [Macrophage; PMID 14966190]
HLA-DRA (HLA class II histocompatibility antigen, DR alpha chain) acts on CTSL [Macrophage; PMID 14966190]
HLA-DRB1 (HLA class II histocompatibility antigen, DRB1 beta chain) acts on CTSL [Macrophage; PMID 14966190]
HLA-DRB3 (HLA class II histocompatibility antigen, DR beta 3 chain) acts on CTSL [Macrophage; PMID 14966190]
HLA-DRB4 (HLA class II histocompatibility antigen, DR beta 4 chain) acts on CTSL [Macrophage; PMID 14966190]
HLA-DRB5 (HLA class II histocompatibility antigen, DR beta 5 chain) acts on CTSL [Macrophage; PMID 14966190]
NSFL1C (NSFL1 cofactor p47) inhibits CTSL [SIGNOR; PMID 15498563]
Signalling regulators without a cited paper, each activates CTSL: CASP3, IFNG [Wang]
Signalling regulators without a cited paper, each inhibits CTSL: CST6 [Wang]
Signalling regulators without a cited paper, each acts on CTSL: MAPK1 [PhosphoPoint]
SP1 (Transcription factor Sp1) induces transcription of CTSL [DoRothEA-A, ExTRI, HTRI, HTRIdb, RegNetwork, TRED, TRRUST, DoRothEA confidence A; PMID 11742542, 14563703]
SP3 (Transcription factor Sp3) induces transcription of CTSL [DoRothEA-A, ExTRI, HTRI, HTRIdb, RegNetwork, TRED, TRRUST, DoRothEA confidence A; PMID 11742542, 14563703]
CEBPA (CCAAT/enhancer-binding protein alpha) induces transcription of CTSL [ExTRI, NTNU.Curated, PAZAR, DoRothEA confidence D; PMID 21687683]
EGR1 (Early growth response protein 1) induces transcription of CTSL [ExTRI, NTNU.Curated; PMID 9299571]
FOXO1 (Forkhead box protein O1) induces transcription of CTSL [ExTRI, NTNU.Curated, Pavlidis2021; PMID 20088826]
FOXP3 (Forkhead box protein P3) regulates transcription of CTSL [HTRIdb; PMID 20554955]
JUN (Transcription factor Jun) induces transcription of CTSL [KEGG, TRRUST, DoRothEA confidence A; PMID 9038212]
PPARA (Peroxisome proliferator-activated receptor alpha) induces transcription of CTSL [ExTRI, NTNU.Curated; PMID 21700710]
PPARG (Peroxisome proliferator-activated receptor gamma) induces transcription of CTSL [ExTRI, NTNU.Curated; PMID 21700710]
STAT1 (Signal transducer and activator of transcription 1-alpha/beta) induces transcription of CTSL [PAZAR, TRRUST, DoRothEA confidence A; PMID 11556541]
Transcription factors without a cited paper, each regulates transcription of CTSL: FOS [KEGG, PAZAR, DoRothEA confidence A]
Small molecules without a cited paper, each acts on CTSL: 387447 [CancerDrugsDB]
Binding partners, no direction known: CST7 [HPRD, SPIKE; PMID 9632704, 9733783, 16189514]; CSTA [BioGRID, HINT, HPRD, SPIKE; PMID 12921779, 33961781, 9585570, 16189514]; CTSL [BioGRID, HINT, HPRD; PMID 38181791, 10022822, 12431059, 18278855, 18379686, 19515558, 19616430, 19761244, 21184410, 21326229, 23658062, 26992470, 29590750, 37853179, 38630165, 9585570]; NFKB1 [KEGG]; RXRA [HPRD, SPIKE; PMID 9837884, 9918848, 16189514]; SERPINB3 [BioGRID, HINT, HPRD, SPIKE; PMID 9548757, 12949073, 16189514]

Intercellular roles and location: ecm regulator, extracellular, intracellular, plasma membrane, receptor, secreted, secreted enzyme, secreted peptidase